# PRMT5 (protein arginine methyltransferase 5)

Organism: Homo sapiens
Source: CollecTRI
Content: signed transcription factor to target gene interactions collected from curated and text-mined resources

Targets with no sign in the literature, counted as activated by default (1):
- SMAD7 (SMAD family member 7): IntAct; PMID 19032343
